Methylcholanthrene
Drosophila melanogaster, Comparative Toxicogenomics Database, MeSH D008748

Interactions in context:
- [MEI-9 co-treated with MEI-41] affects the susceptibility to Methylcholanthrene (PMID 7694108)
